Organism: Syntrophomonas wolfei subsp. wolfei (strain DSM 2245B / Goettingen)

Sub-pathway: AMP from IMP
Step 1 of 2: Adenylosuccinate synthetase, gene purA (Swol_2533), UniProt Q0ATY3, EC 6.3.4.4
  IMP + L-aspartate + GTP = N(6)-(1,2-dicarboxyethyl)-AMP + GDP + phosphate + 2 H(+) [RHEA:15753]
  Cofactors: Mg(2+)
  Location: Cytoplasm
  Evidence for the pathway: by sequence model

Pathway: AMP biosynthesis via de novo pathway (purine metabolism) in Syntrophomonas wolfei subsp. wolfei (strain DSM 2245B / Goettingen).
